Ak7 (MGI:MGI:1926051)
GO-CAM causal activity model. Organism: Mus musculus.

Annotated activities:
- Ak7 acts causally upstream of or within epithelial cilium movement involved in extracellular fluid movement (occurs in brain) [PMID 21746835]
- Ak7 acts causally upstream of or within brain development (results in development of brain) [PMID 21746835]
- Ak7 acts causally upstream of or within spermatogenesis (occurs in seminiferous tubule) [PMID 18776131]
- Ak7 acts causally upstream of or within brain development (results in development of cerebral cortex) [PMID 18776131]
- Ak7 acts causally upstream of or within brain development (results in development of lateral ventricle) [PMID 18776131]
- Ak7 acts causally upstream of or within inflammatory response to antigenic stimulus [PMID 18776131]
- Ak7 acts causally upstream of or within brain development (results in development of cerebellum) [PMID 18776131]
- Ak7 acts causally upstream of or within spermatogenesis (occurs in epididymis) [PMID 18776131]
- Ak7 acts causally upstream of or within epithelial cilium movement involved in extracellular fluid movement (occurs in respiratory tract epithelial cell; occurs in nasal mucus) [PMID 21746835]
- Ak7 acts causally upstream of or within axoneme assembly (occurs in respiratory tract epithelial cell; occurs in respiratory tract epithelium) [PMID 18776131]